8-epi-inunolide (cpd38191) in ModelSEED biochemistry

formula C15H20O2, charge 0; SMILES C=C1C(=O)O[C@H]2C/C(C)=C/CC/C(C)=C/C[C@H]12; InChIKey BBMLTTOFEBDQIR-IAJVGIPZSA-N

Synonyms: (3aR,5E,9E,11aS)-6,10-dimethyl-3-methylene-3a,4,7,8,11,11a-hexahydrocyclodeca[b]furan-2(3H)-one; germacra-1(10),4,11(13)-trien-12,8alpha-lactone

MetaCyc CPD-21663; ChEBI 142470

Formed in:
- O2 + Germacrene A acid + reduced [NADPH--hemoprotein reductase] <=> 2 H2O + 8-epi-inunolide + oxidized [NADPH--hemoprotein reductase] (rxn54381)
- H+ + 8alpha-hydroxygermacra-1(10),4,11(13)-trien-12-oate => H2O + 8-epi-inunolide (rxn54396)
- O2 + Germacrene A acid + Reduced flavin <=> 2 H2O + Flavin + 8-epi-inunolide (rxn58294)